Pathway figure: Notch Signaling Pathway and Its Role in Immune Cell Differentiation and Function
Paper: Notch signaling in the tumor immune microenvironment of colorectal cancer: mechanisms and therapeutic opportunities. Jiachun Sun, et al. J Transl Med. 2025;23(NA). PMC11900264, F1
Text mining of the figure suggests these Homo sapiens genes: NOTCH1, NOTCH2, NOTCH3, NOTCH4, ADAM10, FUT1, SGCG, CSHL1, RBPJ, SMPX, IL10, TGFB1, TGFB2, TGFB3, CSF2, LAMC2, CD40LG, CR2, CD4, CD8A, CD8B

Caption: Overview of the Notch Signaling Pathway and Its Role in Immune Cell Differentiation and Function. Upon binding of the Delta-like ligand (DLL) from an adjacent cell, the Notch receptor undergoes sequential cleavages first by ADAM10 and subsequently by γ-secretase, resulting in the release of the Notch intracellular domain (NICD). NICD translocates to the nucleus, where it engages transcriptional regulators such as CSL and MAML, initiating the transcription of target genes. Within hematopoiesis, Notch signaling is essential for directing hematopoietic stem cells (HSCs) toward specific immune lineages, influencing the differentiation and maturation of T cells, B cells, and myeloid cells (including monocytes, dendritic cells, and granulocytes). Through its role in guiding immune cell fate and function, Notch signaling is vital for maintaining immune homeostasis and supporting effective immune responses
